Nitrites
Sus scrofa, Comparative Toxicogenomics Database, MeSH D009573

Effects on cell and tissue processes:
- 3-(4-methylphenylsulfonyl)-2-propenenitrile inhibits the reaction [[lipopolysaccharide, Escherichia coli O111 B4 results in increased positive regulation of nitric oxide biosynthetic process] which results in increased abundance of Nitrites], in Coronary Vessels (PMID 21375526)
- Dexamethasone inhibits the reaction [[lipopolysaccharide, Escherichia coli O111 B4 results in increased positive regulation of nitric oxide biosynthetic process] which results in increased abundance of Nitrites], in Coronary Vessels (PMID 21375526)
- [lipopolysaccharide, Escherichia coli O111 B4 results in increased positive regulation of nitric oxide biosynthetic process] which results in increased abundance of Nitrites, in Coronary Vessels (PMID 21375526)
- myricetin inhibits the reaction [Quercetin inhibits the reaction [[lipopolysaccharide, Escherichia coli O111 B4 results in increased positive regulation of nitric oxide biosynthetic process] which results in increased abundance of Nitrites]], in Coronary Vessels (PMID 21375526)
- N-((3-(aminomethyl)phenyl)methyl)ethanimidamide inhibits the reaction [[lipopolysaccharide, Escherichia coli O111 B4 results in increased positive regulation of nitric oxide biosynthetic process] which results in increased abundance of Nitrites], in Coronary Vessels (PMID 21375526)
- quercetin 3-O-glucuronide inhibits the reaction [[lipopolysaccharide, Escherichia coli O111 B4 results in increased positive regulation of nitric oxide biosynthetic process] which results in increased abundance of Nitrites], in Coronary Vessels (PMID 21375526)
- quercetin 3'-sulfate inhibits the reaction [[lipopolysaccharide, Escherichia coli O111 B4 results in increased positive regulation of nitric oxide biosynthetic process] which results in increased abundance of Nitrites], in Coronary Vessels (PMID 21375526)
- Quercetin inhibits the reaction [[lipopolysaccharide, Escherichia coli O111 B4 results in increased positive regulation of nitric oxide biosynthetic process] which results in increased abundance of Nitrites], in Coronary Vessels (PMID 21375526)
